Buprenorphine Action Pathway
Source: PathBank, through Pathway Commons. Organism: Homo sapiens.
Genes (36): ABCC8, ALG10B, ATP1A1, ATP1A2, ATP1A3, ATP1A4, ATP1B1, ATP1B2, ATP1B3, CACNA1A, CACNA1C, CACNA1G, CACNA1H, CACNA2D2, CACNB1, CHRNA4, CHRNB2, FXYD2, GRIN1, GRIN2A, GRIN3A, KCND2, KCNE2, KCNH2, KCNIP2, KCNQ2, KCNQ3, KCNQ4, KCNQ5, ORAI1, SCN10A, SCN1B, SCN5A, SNTA1, SNTB1, SNTB2
Small molecules (3): calcium(2+); potassium(1+); sodium(1+)
Pathway Commons derived these pairs by rule from the database's reactions. Any PMIDs belong to those reactions, and may not test the pair.

Binary relations derived from the pathway's reactions:
Each of ABCC8, KCND2, KCNE2, KCNH2, KCNIP2 catalyses a step that precedes the step catalysed by ATP1A1, ATP1A2, ATP1A3, ATP1A4, ATP1B1, ATP1B2, ATP1B3, FXYD2 [PMID 2430951, 2477373, 2559024, 2838329, 8798450, 8918259 and 64 more].
ALG10B catalyses a step that precedes the step catalysed by ATP1A1, ATP1A2, ATP1A3, ATP1A4, ATP1B1, ATP1B2, ATP1B3, FXYD2.
Each of ATP1A1, ATP1A2, ATP1A3, ATP1A4, ATP1B1, ATP1B2, ATP1B3, FXYD2 catalyses a step that precedes the step catalysed by CHRNA4, CHRNB2, SCN10A, SCN1B, SCN5A [PMID 1309946, 1325650, 2430951, 2477373, 2559024, 2838329 and 51 more]; SNTA1, SNTB1, SNTB2.
Each of CHRNA4, CHRNB2 catalyses a step that precedes the step catalysed by ATP1A1, ATP1A2, ATP1A3, ATP1A4, ATP1B1, ATP1B2, ATP1B3, FXYD2 [PMID 1309946, 1325650, 2430951, 2477373, 2559024, 2838329 and 51 more].
Each of ABCC8, KCND2, KCNE2, KCNH2, KCNIP2 controls transport of the chemical potassium(1+) [PMID 9023774, 9230439, 9452476, 9831708, 10025409, 10219239 and 51 more].
ALG10B controls transport of the chemical potassium(1+).
Each of CACNA1A, CACNB1, GRIN1, GRIN2A, ORAI1 controls transport of the chemical calcium(2+) [PMID 1309948, 2457808, 2844759, 5961668, 6218823, 8107964 and 49 more].
Each of CACNA1C, CACNA2D2 controls transport of the chemical calcium(2+) [PMID 1309948, 2457808, 2844759, 5961668, 6218823, 7641683 and 63 more].
Each of CACNA1G, CACNA1H, GRIN3A, KCNQ2, KCNQ3, KCNQ4, KCNQ5 controls transport of the chemical calcium(2+).
Each of CHRNA4, CHRNB2 controls transport of the chemical sodium(1+) [PMID 1309946, 1325650, 7720699, 8626462, 8987816, 9037075 and 38 more]; potassium(1+); calcium(2+) [PMID 1309948, 2457808, 2844759, 5961668, 6218823, 8107964 and 49 more].
Each of SCN10A, SCN1B, SCN5A controls transport of the chemical sodium(1+) [PMID 1309946, 1325650, 7720699, 8626462, 8987816, 9037075 and 38 more].
Each of SNTA1, SNTB1, SNTB2 controls transport of the chemical sodium(1+).
Found in complexes with one another: ATP1A1, ATP1A2, ATP1A3, ATP1A4, ATP1B1, ATP1B2, ATP1B3, FXYD2 [PMID 14681455, 18075585, 19542013, 21228272, 25772291, 35803952 and 1 more].
Found in complexes with one another: CACNA1A, CACNA2D2, CACNB1.
Found in complexes with one another: GRIN1, GRIN2A, GRIN3A [PMID 14681455, 18184566, 19793963, 22246434, 24386575, 25556790 and 1 more].
Found in complexes with one another: CHRNA4, CHRNB2 [PMID 12202488].
Found in complexes with one another: KCND2, KCNIP2 [PMID 11747815, 14681455].
Found in complexes with one another: SCN10A, SCN1B.